# F-box protein 36
KEGG ortholog K10312
Symbol: FBXO36

## Functional classification
  KEGG Orthology (KO) > Brite Hierarchies > Protein families: genetic information processing > Ubiquitin system
  Ubiquitin system > Ubiquitin ligases (E3) > Multi subunit type E3 > SCF complex > Target recognizing subunit (F-box)

## Genes in model organisms
  Homo sapiens (human): FBXO36
  Mus musculus (house mouse): Fbxo36
  Rattus norvegicus (rat): Fbxo36
  Danio rerio (zebrafish): fbxo36b, fbxo36a

## References
  Jin J et al. Systematic analysis and nomenclature of mammalian F-box proteins. Genes Dev 18:2573-80 (2004) PMID:15520277
